Organism: Homo sapiens

Receptors in cell-cell communication lists:
- NR1H4 (Bile acid receptor): listed by MetaLinksDB; metabolite binding; score 349; score 362

Ligand: Chenodeoxycholic acid glycine conjugate